MNXR174767: monosaccharide-transporting ATPase

Reaction: 5-deoxy-D-ribose (MNXM1364503) [side 1] + H(+) (MNXM1) [side 1] + ADP (MNXM40333) [side 1] + phosphate (MNXM9) [side 1] = 5-deoxy-D-ribose (MNXM1364503) [side 2] + ATP (MNXM3) [side 1] + H2O (WATER) [side 1]
Mass and charge balanced. Transport between compartments.
Compounds:
- 5-deoxy-D-ribose (MNXM1364503; chebi:149540), C5H10O4, charge 0, SMILES C[C@H]1OC(O)[C@H](O)[C@@H]1O
- H(+) (MNXM1; mnx:PROTON), H, charge 1, SMILES [H+]
- ADP (MNXM40333; chebi:456216), C10H12N5O10P2, charge -3, SMILES NC1=NC=NC2=C1N=CN2[C@@H]1O[C@H](COP(=O)([O-])OP(=O)([O-])[O-])[C@@H](O)[C@H]1O
- phosphate (MNXM9; chebi:43474), HO4P, charge -2, SMILES [H]OP(=O)([O-])[O-]
- ATP (MNXM3; chebi:30616), C10H12N5O13P3, charge -4, SMILES NC1=NC=NC2=C1N=CN2[C@@H]1O[C@H](COP(=O)([O-])OP(=O)([O-])OP(=O)([O-])[O-])[C@@H](O)[C@H]1O
- H2O (WATER; mnx:WATER), H2O, charge 0, SMILES [H]O[H]
EC numbers: 3.6.3.17 (Transferred entry: 7.5.2.8)

The same reaction in each source database:
- ModelSEED rxn18445 (monosaccharide-transporting ATPase; 3.6.3.17-RXN.ce.metaexp.CPD0-2167_CPD0-2167; ATP phosphohydrolase (monosaccharide-importing)): H2O [inside] + ATP [inside] + 5'-deoxyribose [outside] = ADP [inside] + Phosphate [inside] + H+ [inside] + 5'-deoxyribose [inside]
